Cetrimonium Predicted Metabolism Pathway (SMP0174862, PW176545)

Organism: Homo sapiens
Category: Metabolic

Summary:
Metabolites of Cetrimonium are predicted with biotransformer.

Proteins:
Cytochrome P450 3A4 (CYP3A4, P08684)

Compounds and other labels in the diagram:
Liver

References:
PMID 35536252, PMID 11181494, PMID 3460094, PMID 3267210